Organism: Streptococcus pneumoniae serotype 4 (strain ATCC BAA-334 / TIGR4)

Sub-pathway: deamido-NAD(+) from nicotinate D-ribonucleotide
Step 1 of 1: Probable nicotinate-nucleotide adenylyltransferase, gene nadD (SP_1747), UniProt P65504, EC 2.7.7.18
  nicotinate beta-D-ribonucleotide + ATP + H(+) = deamido-NAD(+) + diphosphate [RHEA:22860]
  Evidence for the pathway: by sequence model

Sub-pathway: NAD(+) from deamido-NAD(+) (ammonia route)
Step 1 of 1: NH(3)-dependent NAD(+) synthetase, gene nadE (SP_1420), UniProt P65508, EC 6.3.1.5
  deamido-NAD(+) + NH4(+) + ATP = AMP + diphosphate + NAD(+) + H(+) [RHEA:21188]
  Function: Catalyzes the ATP-dependent amidation of deamido-NAD to form NAD. Uses ammonia as a nitrogen source.
  Evidence for the pathway: by sequence model

Pathway: NAD(+) biosynthesis (cofactor biosynthesis) in Streptococcus pneumoniae serotype 4 (strain ATCC BAA-334 / TIGR4).
